Organism: Homo sapiens
Source: PhosphoSitePlus regulatory sites

Modified sites with a known effect (2):
- T404 phosphorylation: HSLYTATtPPSSSPS | function: O-GlcNAc glycosylation | note: increased TAB3 T404 phosphoryaltion | PMID 27009840
- S408 O-GlcNAc: TATTPPSsSPSRGIS | process: cell motility, induced | note: induced cell migration and invasion | PMID 27009840

Protein: TAB3 (TGF-beta activated kinase 1 (MAP3K7) binding protein 3)
Protein type: Adaptor/scaffold
UniProt: Q8N5C8
